Text mining of the figure suggests these Homo sapiens genes: IRF3, CGAS, TBK1

Caption: The cGAS‐STING pathway in senescence‐associated secretory phenotype (SASP) regulation. Various stressors such as reactive oxygen species (ROS) or UV irradiation cause accumulation of DNA fragments from nucleic double‐strand breaks (DSB), termed cytoplasmic chromatin fragments (CCF), in senescent cells. Damaged mitochondria release mtDNA into the cytoplasm. Long‐interspersed element‐1 (LINE‐1) transcription is upregulated, thereby promoting cDNA production in senescent cells. These DNA fragments are recognized by cGAS to generate 2′3′‐cyclic GMP‐AMP (2′3′‐cGAMP). 2′3′‐cGAMP activates both STING and TANK‐binding kinase 1 (TBK1), resulting in phosphorylation of IRF3. 2′3′‐cGAMP also activates IκBa. These transcription factors enter the nucleus and induce expression of type‐I interferon (IFN) and inflammatory cytokines. Both IRF3 and NF‐κB induce senescence‐associated secretory phenotype (SASP) factors such as IFN‐β, IL‐6 and IL‐8, which are known to induce ROS and maintain cellular senescence
Paper: Cellular senescence and senescence‐associated secretory phenotype via the cGAS‐STING signaling pathway in cancer. Tze Mun Loo, et al. Cancer Sci. 2020 Feb;111(2):304-311. PMC7004529, F3
Pathway figure: CGAS‐STING pathway in senescence‐associated secretory phenotype (SASP) regulation
